josd1 (ZFIN:ZDB-GENE-060929-260)
Organism: Danio rerio
Type: Gene Ontology causal activity model

Annotated activities:
- josd1 acts causally upstream of or within cranial skeletal system development [PMID 28450118]
Other statements:
- josd1 has no recorded location [GO_REF:0000015]